henmt1 (ZFIN:ZDB-GENE-050417-387)
Organism: Danio rerio
Type: Gene Ontology causal activity model

Annotated activities:
- henmt1 acts causally upstream of or within primary piRNA processing [PMID 20859253]
- henmt1 acts causally upstream of or within regulation of RNA stability [PMID 20859253]
- henmt1 acts causally upstream of or within oocyte development [PMID 20859253]
Other statements:
- henmt1 (located in P granule) [PMID 20859253]